# GlnR regulon

Organism: Bacillus subtilis 168
Source: DBTBS 4.1
Positions: relative to the transcription start

originally identified as a repressor of glnRA operon; binds to the same sequence with TnrA (activator)

Repressed targets (9):
Operon glnRA
  - glnR, transcriptional regulator (nitrogen metabolism): SigA promoter, site TGTTAAGAATCCTTACA at -58:-42, Gutowski JC, et al. (1992): DB FT; SigA promoter, site TGACACATAATATAACA at -35:-19, Gutowski JC, et al. (1992): DB FT
  - glnA, glutamine synthetase
- nasA, putative nitrate transporter: SigA promoter, site GTGTCACAAAAACTTACAC at -58:-42, Nakano MM, et al. (1995): DP SDM
Operon nasBCDEF
  - nasB, assimilatory nitrate reductase (electron transfer subunit NasB): SigA promoter, site GTGTAAGTTTTTGTGACAC at -58:-42, Nakano MM, et al. (1995): DP SDM
  - nasC, assimilatory nitrate reductase (catalytic subunit)
  - nasD, assimilatory nitrite reductase subunit
  - nasE, assimilatory nitrite reductase subunit
  - nasF, uroporphyrin-III C-methyltransferase
Operon ureABC
  - ureA, urease (gamma subunit): SigA promoter, site TGTAAACTTTTATAACA at +7:+23, Wray LV Jr, et al. (1997): DB DP PE; SigA promoter, site TGTGAATAAATATAACA at -99:-83, Wray LV Jr, et al. (1997): DB DP PE

Regulator gene: transcriptional regulator (nitrogen metabolism)
Factor type: MerR
Consensus sequence: TGTNA-------TNACA
